# GABA-A receptor, alpha4-beta3-gamma2
Organism: Homo sapiens
Complex Portal accession: CPX-8571
Also called: GABA-A (a4-b3-g2) receptor; GABRA4-GABRB3-GABRG2 receptor; GABA-A alpha4-beta3-gamma2 receptor; Gamma-aminobutyric acid (GABA-A) receptor
Assembly: Heteropentamer

Ligand-gated chloride channel which acts as the main driver of fast inhibitory neurotransmission in the nervous system. GABA (CHEBI:16865), the major inhibitory neurotransmitter in the vertebrate brain, mediates neuronal inhibition by binding to the GABA/benzodiazepine receptor and opening a chloride ion-selective pore. GABA-A receptors assemble in specific combinations of receptor subunits from a pool of nineteen in a cell-type specific manner, giving rise to receptors with distinct distributions and functions in both physiological and disease states. Their many allosteric sites, which bind compounds with anticonvulsant, anti-anxiety, analgesic, sedative and anaesthetic properties make GABA-A receptors attractive drug targets.

Properties: Receptor components comprise an extracellular domain (ECD) rich in beta-sheets, a transmembrane domain (TMD) consisting of four alpha helices, and two intracellular, unstructured loops; a short M1-2 and a longer M3-4 loop, connecting the alpha-helices. The ECDs harbor the sites for the natural agonist GABA and drugs, such as benzodiazepines, while the TMD hosts the binding site for allosteric modulators such as endogenous neurosteroids. The GABA-A receptor, alpha-4/beta-3/gamma-2 (a4b3g2) assembly contains 1 x a4, 1 x g2 and 3 x b3 subunits, arranged as b3-b3-g2-b3-a4. It harbours putative binding sites for GABA and histamine at the b3+/a4- and b3+/b3- at the principal and complementary interfaces, respectively.

Gene Ontology: extrasynaptic signaling via GABA (GO:0160001); GABA-A receptor complex (GO:1902711); chloride channel complex (GO:0034707); GABA-gated chloride ion channel activity (GO:0022851); negative regulation of synaptic transmission, GABAergic (GO:0032229)

Components:
1. GABRG2 (Gamma-aminobutyric acid receptor subunit gamma-2, UniProt P18507), 1 copy
2. GABRB3 (Gamma-aminobutyric acid receptor subunit beta-3, UniProt P28472), 3 copies
3. GABRA4 (Gamma-aminobutyric acid receptor subunit alpha-4, UniProt P48169), 1 copy

Agonists: Gamma-aminobutyric acid (CHEBI:16865)
Disease: Implicated in a variety of neurological and neuropsychiatric disorders resulting from the dysregulation of GABAergic synapses, including epilepsy, eating disorders, autism and bipolar disorders.
Rhea reactions: RHEA:29823
PDB structures: 7QNA
EMDB maps: EMD-14072
ChEMBL targets: CHEMBL2111366
Evidence: physical interaction evidence used in manual assertion (ECO:0000353); intact:EBI-48424163
References: PMID 35355020, PMID 30447328, PMID 9014148, PMID 33234346